MNXR155183: Transport of 5, 12, 20-Trihete, Active Transport

Reaction: H(+) (MNXM1) [side 1] + ADP (MNXM40333) [side 1] + 20-hydroxy-leukotriene B4 (MNXM727151) [side 2] + phosphate (MNXM9) [side 1] = ATP (MNXM3) [side 1] + 20-hydroxy-leukotriene B4 (MNXM727151) [side 1] + H2O (WATER) [side 1]
Mass and charge balanced. Transport between compartments.

The same reaction in each source database:
- BiGG CE6247t (Transport of 5, 12, 20-Trihete, Active Transport): ADP C10H12N5O10P2 [cytosol] + H+ [cytosol] + Phosphate [cytosol] + 5,12,20-TriHETE [extracellular] = ATP C10H12N5O13P3 [cytosol] + H2O H2O [cytosol] + 5,12,20-TriHETE [cytosol]
- BiGG LEUKTRB4WOHt (Transport of W-Hydroxyl Leukotriene B4, Active Transport): ADP C10H12N5O10P2 [cytosol] + H+ [cytosol] + Phosphate [cytosol] + W-hydroxyl leukotriene B4 [extracellular] = ATP C10H12N5O13P3 [cytosol] + H2O H2O [cytosol] + W-hydroxyl leukotriene B4 [cytosol]
- BiGG LEUKTRB4WOHtr (Transport of W-Hydroxyl Leukotriene B4, Intracellular Transport): H+ [endoplasmic reticulum] + Phosphate [endoplasmic reticulum] + ADP C10H12N5O10P2 [endoplasmic reticulum] + W-hydroxyl leukotriene B4 [cytosol] = H2O H2O [endoplasmic reticulum] + ATP C10H12N5O13P3 [endoplasmic reticulum] + W-hydroxyl leukotriene B4 [endoplasmic reticulum]
- VMH LEUKTRB4WOHt: Water [cytosol] + ATP [cytosol] + w-hydroxyl leukotriene B4 [cytosol] => h [cytosol] + ADP [cytosol] + hydrogenphosphate [cytosol] + w-hydroxyl leukotriene B4 [extracellular]
- VMH LEUKTRB4WOHtr: Water [endoplasmic reticulum] + ATP [endoplasmic reticulum] + w-hydroxyl leukotriene B4 [endoplasmic reticulum] => ADP [endoplasmic reticulum] + h [endoplasmic reticulum] + hydrogenphosphate [endoplasmic reticulum] + w-hydroxyl leukotriene B4 [cytosol]
